# 2,3-bisphosphoglycerate-dependent phosphoglycerate mutase (gene GPMA, UniProt Q4L8T0, HMDBP13205); also called BPG-dependent PGAM, PGAM, Phosphoglyceromutase, dPGM

Organism: Staphylococcus haemolyticus JCSC1435
EC: 5.4.2.11
Specific function: Catalyzes the interconversion of 2-phosphoglycerate and 3-phosphoglycerate.
Domains: PGAM (PF00300)

## Pathways
Biosynthesis of amino acids (map01230); Biosynthesis of secondary metabolites (map01110); Carbon metabolism (map01200); Glycine, serine and threonine metabolism (map00260); glycolysis; Glycolysis / Gluconeogenesis (map00010); Methane metabolism (map00680); Microbial metabolism in diverse environments (map01120)

## Gene Ontology
Biological process: gluconeogenesis; glycolysis
Molecular function: 2,3-bisphosphoglycerate-dependent phosphoglycerate mutase activity

## References
PMID 16237012